Candidate Homo sapiens genes, from OCR of the figure and alias matching: MAML1, MAML3, DVL1, DVL2, DTX1, CREBBP, LFNG, DVL3, DTX2, NUMB, MFNG, DTX3, NUMBL, RFNG, DTX4, DTX3L, DLL1, NOTCH1, DLL3, NOTCH2, DLL4, NOTCH3, NOTCH4, JAG1, APH1B, JAG2, TNF, PSEN2, ADAM7, NCSTN, HES1, HES5, PTCRA, NCOR2, HDAC1, CTBP1, CTBP2, HDAC2

Caption: Redrawn from WSP268, the version of the Notch signaling pathway depicted on Wikipedia https://www.wikipathways.org/pathways/WP268.html, accessed on 5 October 2024. On the left, in green, is the Sender cell. On the right, in red, is the Receiver cell. The Nucleus is depicted within the Receiver cell. The gene names and symbols are depicted in blocks on the figure, discussed directly below and listed, with additional information, in Table 2a,b and Supplementary Table S1
Paper: An Orthologics Study of the Notch Signaling Pathway. Wilfred Donald Stein, et al. Genes (Basel). 2024 Nov;15(11). PMC11594159, F1
Pathway figure: Redrawn from WSP268, the version of the Notch signaling pathway depicted on Wikipedia https://www
